SFXN3 (Homo sapiens): relations recorded in Comparative Toxicogenomics Database
Pathway Commons computed the links between genes from records about chemicals. Many just mean that two genes share a chemical or a treatment in the cited papers.

SFXN3 has its expression controlled by NOG [PMID 27188386].
SFXN3 is affected by 2,2',4,4'-Tetrabromodiphenyl ether [PMID 19095052]; 2,3,7,8-tetrachlorodibenzodioxine [PMID 20106945, 20959002, 21632981, 28213091]; Aflatoxin B2 alpha [PMID 30157460]; BKM120 [PMID 36139627]; Bisphenol B [PMID 34186270]; Resveratrol [PMID 23557933]; S-(1,2-dichlorovinyl)-L-cysteine [PMID 35811015]; Vincristine [PMID 23649840]; acrolein [PMID 32699268]; all-trans-retinoic acid [PMID 33167477]; alpha-pinene [PMID 32699268]; benzo[a]pyrene [PMID 27901495, 30157460]; bis(2-ethylhexyl) phthalate [PMID 31163220]; bisphenol A [PMID 21786754, 25181051, 30903817]; bisphenol F [PMID 34186270]; cadmium atom [PMID 23369406]; caffeine [PMID 35688186]; calcitriol [PMID 16002434]; carbamazepine [PMID 25979313]; cisplatin [PMID 27594783]; cyclosporin A [PMID 20106945, 25562108, 27989131]; dorsomorphin [PMID 27188386]; doxorubicin [PMID 29803840]; entinostat [PMID 27188386]; ivermectin [PMID 32959892].
SFXN3 is affected by leflunomide [PMID 28988120, 29427785]; lipopolysaccharide [PMID 35811015]; ozone [PMID 32699268]; paracetamol [PMID 25704631, 29067470, 33387578]; perfluorononanoic acid [PMID 32588087]; phenylmercury acetate [PMID 26272509, 27188386]; potassium chromate [PMID 22714537]; sotorasib [PMID 36139627]; sunitinib [PMID 31533062]; temozolomide [PMID 31758290]; testosterone enanthate [PMID 17440010]; titanium dioxide [PMID 34973136]; trametinib [PMID 36139627]; triclosan [PMID 30510588]; tunicamycin [PMID 22378314]; uranium atom [PMID 15672453]; valproic acid [PMID 23179753, 24383497, 24935251, 25979313, 26272509, 27188386 and 1 more]; volatile organic compound [PMID 32699268]; zoledronic acid [PMID 20977926].